MNXR169384: reaction in the MetaNetX namespace

Reaction: diphosphate + (3R)-3-farnesyl-6-hydroxy-2,3,5-trimethyl-4-oxocyclohexa-1,5-diene-1-carboxylate + H(+) = (2E,6E)-farnesyl diphosphate + 3,5-dimethylorsellinate
Mass and charge balanced.
Compounds:
- diphosphate (MNXM11; chebi:33019), HO7P2, charge -3, SMILES [H]OP(=O)([O-])OP(=O)([O-])[O-]
- (3R)-3-farnesyl-6-hydroxy-2,3,5-trimethyl-4-oxocyclohexa-1,5-diene-1-carboxylate (MNXM163181; chebi:131857), C25H34O4, charge -2, SMILES CC(C)=CCC/C(C)=C/CC/C(C)=C/C[C@@]1(C)C(=O)C(C)=C([O-])C(C(=O)[O-])=C1C
- H(+) (MNXM1; mnx:PROTON), H, charge 1, SMILES [H+]
- (2E,6E)-farnesyl diphosphate (MNXM1363833; chebi:175763), C15H25O7P2, charge -3, SMILES CC(C)=CCC/C(C)=C/CC/C(C)=C/COP(=O)([O-])OP(=O)([O-])[O-]
- 3,5-dimethylorsellinate (MNXM147761; chebi:131856), C10H11O4, charge -1, SMILES CC1=C(O)C(C)=C(O)C(C(=O)[O-])=C1C

The same reaction in each source database:
- Rhea 49632: 3,5-dimethylorsellinate + (2E,6E)-farnesyl diphosphate = (3R)-3-farnesyl-6-hydroxy-2,3,5-trimethyl-4-oxocyclohexa-1,5-diene-1-carboxylate + diphosphate + H(+)
